Pathway figure: Schematic diagram showing the mechanisms by which S58 promotes antioxidant defense of HConFs against fibrosis
Paper: The TβR II-targeted aptamer S58 prevents fibrosis after glaucoma filtration surgery. Xueru Li, et al. Aging (Albany NY). 2020 May 31;12(10):8837-8857. PMC7288943, F8
Automatic matches of the figure's words to Homo sapiens gene names (unchecked): TGFBR2, CAT, GPX1

Caption: Schematic diagram showing the mechanisms by which S58 promotes antioxidant defense of HConFs against fibrosis. S58 competitively binds to TβR II at the expense of TGF-β2 obviously accelerates the removal of ROS by activating the PI3K/Akt/Nrf2 signaling pathway and improves repair potential.
